Pathway figure: Arginine dihydrolase pathway in G
Paper: Parasitic diarrheal disease: drug development and targets. Amir Azam, et al. Front Microbiol. 2015;6:1183. PMC4621754, F2

Caption: Arginine dihydrolase pathway in G. lamblia.
